MNXR156416: Excretion of 7-beta-OH-gliclazide into hepatic vein

Reaction: N-((5-hydroxyhexahydrocyclopenta[c]pyrrol-2(1H)-yl)carbamoyl)-4-methylbenzenesulfonamide [side 1] = N-((5-hydroxyhexahydrocyclopenta[c]pyrrol-2(1H)-yl)carbamoyl)-4-methylbenzenesulfonamide [side 2]
Mass and charge balanced. Transport between compartments.

The same reaction in each source database:
- BiGG 7BHGLZitr: 7-beta-OH-gliclazide [cytosol] = 7-beta-OH-gliclazide [endoplasmic reticulum]
- BiGG 7BHGLZtev (Excretion of 7-beta-OH-gliclazide into hepatic vein): 7-beta-OH-gliclazide [extracellular] = 7-beta-OH-gliclazide [cytosol]
- BiGG EX_7bhglz_e (Exchange reaction for 7-beta-OH-gliclazide in hepatic vein): 7-beta-OH-gliclazide [model boundary] = 7-beta-OH-gliclazide [extracellular]
- VMH 7BHGLZitr: 7-beta-OH-gliclazide [endoplasmic reticulum] => 7-beta-OH-gliclazide [cytosol]
- VMH 7BHGLZte: 7-beta-OH-gliclazide [cytosol] => 7-beta-OH-gliclazide [extracellular]
- VMH 7BHGLZtepp: 7-beta-OH-gliclazide [cytosol] => 7-beta-OH-gliclazide [periplasm]
- VMH 7BHGLZtev: 7-beta-OH-gliclazide [cytosol] => 7-beta-OH-gliclazide [extracellular]
- VMH 7BHGLZtex: 7-beta-OH-gliclazide [extracellular] => 7-beta-OH-gliclazide [periplasm]
